arylformamidase
Rhea reaction RHEA:13009

Enzyme classification: EC 3.5.1.9, arylformamidase
Equation: N-formyl-L-kynurenine + H2O = L-kynurenine + formate + H(+)
Left side:
- N-formyl-L-kynurenine [N-formyl-L-kynurenine zwitterion]: CHEBI:58629; formula C11H12N2O4, charge 0; SMILES [NH3+][C@@H](CC(=O)c1ccccc1NC=O)C(=O)[O-]
- H2O [water]: CHEBI:15377; formula H2O, charge 0; SMILES O
Right side:
- L-kynurenine [L-kynurenine zwitterion]: CHEBI:57959; formula C10H12N2O3, charge 0; SMILES Nc1ccccc1C(=O)C[C@H]([NH3+])C(=O)[O-]
- formate: CHEBI:15740; formula CHO2, charge -1; SMILES O=C[O-]
- H(+) [hydron]: CHEBI:15378; formula H, charge 1; SMILES [H+]
Reaction SMILES (left to right): [NH3+][C@@H](CC(=O)C1=CC=CC=C1NC=O)C(=O)[O-].[H]O[H]>>NC1=CC=CC=C1C(=O)C[C@H]([NH3+])C(=O)[O-].[H]C(=O)[O-].[H+]
Status: approved, chemically balanced.
Gene Ontology function: GO:0004061 arylformamidase activity
Cross-references: MetaCyc ARYLFORMAMIDASE-RXN; Reactome R-HSA-71189.4; KEGG R01959

Enzymes curated in Swiss-Prot (67 proteins, 67 organisms):
- Aspergillus versicolor: avaC, Kynurenine formamidase avaC (P9WEK4; physiological direction left-to-right; experimental; PMID:36702957)
- Bacillus anthracis: kynB, Kynurenine formamidase (Q81PP9; experimental; PMID:24942958)
- Bacillus cereus (strain ATCC 14579 / DSM 31 / CCUG 7414 / JCM 2152 / NBRC 15305 / NCIMB 9373 / NCTC 2599 / NRRL B-3711): kynB, Kynurenine formamidase (Q81CK1; experimental; PMID:14592712)
- Burkholderia cenocepacia (strain ATCC BAA-245 / DSM 16553 / LMG 16656 / NCTC 13227 / J2315 / CF5610) (Burkholderia cepacia (strain J2315)): kynB, Kynurenine formamidase (B4E9I9; experimental; PMID:24942958)
- Cupriavidus metallidurans (strain ATCC 43123 / DSM 2839 / NBRC 102507 / CH34) (Ralstonia metallidurans): kynB, Kynurenine formamidase (P0C8P4; experimental; PMID:14592712, PMID:14700627)
- Pseudomonas aeruginosa (strain ATCC 15692 / DSM 22644 / CIP 104116 / JCM 14847 / LMG 12228 / 1C / PRS 101 / PAO1): kynB, Kynurenine formamidase (Q9I234; experimental; PMID:14592712, PMID:24942958)
- Saccharomyces cerevisiae (strain ATCC 204508 / S288c) (Baker's yeast): BNA7, Kynurenine formamidase (Q04066; experimental; PMID:18205391)
- Bacillus cereus (strain ATCC 10987 / NRS 248): kynB, Kynurenine formamidase (Q736W4; by sequence model)
- Bacillus cereus (strain ZK / E33L): kynB, Kynurenine formamidase (Q63AJ1; by sequence model)
- Bacillus cytotoxicus (strain DSM 22905 / CIP 110041 / 391-98 / NVH 391-98): kynB, Kynurenine formamidase (A7GPY2; by sequence model)
- Bacillus mycoides (strain KBAB4) (Bacillus weihenstephanensis): kynB, Kynurenine formamidase (A9VHP8; by sequence model)
- Bacillus thuringiensis (strain Al Hakam): kynB, Kynurenine formamidase (A0REX1; by sequence model)
- Bacillus thuringiensis subsp. konkukian (strain 97-27): kynB, Kynurenine formamidase (Q6HHX8; by sequence model)
- Bordetella avium (strain 197N): kynB, Kynurenine formamidase (Q2KXW3; by sequence model)
- Bordetella bronchiseptica (strain ATCC BAA-588 / NCTC 13252 / RB50) (Alcaligenes bronchisepticus): kynB, Kynurenine formamidase (Q7WHE9; by sequence model)
- Bordetella pertussis (strain Tohama I / ATCC BAA-589 / NCTC 13251): kynB, Kynurenine formamidase (Q7VYS5; by sequence model)
- Bordetella petrii (strain ATCC BAA-461 / DSM 12804 / CCUG 43448 / CIP 107267 / Se-1111R): kynB, Kynurenine formamidase (A9IU29; by sequence model)
- Burkholderia ambifaria (strain ATCC BAA-244 / DSM 16087 / CCUG 44356 / LMG 19182 / AMMD) (Burkholderia cepacia (strain AMMD)): kynB, Kynurenine formamidase (Q0BCE2; by sequence model)
- Burkholderia ambifaria (strain MC40-6): kynB, Kynurenine formamidase (B1YVH0; by sequence model)
- Burkholderia cenocepacia (strain HI2424): kynB, Kynurenine formamidase (A0KA00; by sequence model)
- Burkholderia lata (strain ATCC 17760 / DSM 23089 / LMG 22485 / NCIMB 9086 / R18194 / 383): kynB, Kynurenine formamidase (Q39DG4; by sequence model)
- Burkholderia mallei (strain ATCC 23344): kynB, Kynurenine formamidase (Q62M97; by sequence model)
- Burkholderia mallei (strain NCTC 10229): kynB, Kynurenine formamidase (A2S926; by sequence model)
- Burkholderia mallei (strain NCTC 10247): kynB, Kynurenine formamidase (A3MHE3; by sequence model)
- Burkholderia mallei (strain SAVP1): kynB, Kynurenine formamidase (A1V195; by sequence model)
- Burkholderia multivorans (strain ATCC 17616 / 249): kynB, Kynurenine formamidase (A9AGH3; by sequence model)
- Burkholderia orbicola (strain AU 1054): kynB, Kynurenine formamidase (Q1BU36; by sequence model)
- Burkholderia orbicola (strain MC0-3): kynB, Kynurenine formamidase (B1JXI7; by sequence model)
- Burkholderia pseudomallei (strain 1106a): kynB, Kynurenine formamidase (A3NS57; by sequence model)
- Burkholderia pseudomallei (strain 1710b): kynB, Kynurenine formamidase (Q3JVD6; by sequence model)
- Burkholderia pseudomallei (strain 668): kynB, Kynurenine formamidase (A3N6H4; by sequence model)
- Burkholderia pseudomallei (strain K96243): kynB, Kynurenine formamidase (Q63WP3; by sequence model)
- Burkholderia thailandensis (strain ATCC 700388 / DSM 13276 / CCUG 48851 / CIP 106301 / E264): kynB, Kynurenine formamidase (Q2T0N2; by sequence model)
- Burkholderia vietnamiensis (strain G4 / LMG 22486) (Burkholderia cepacia (strain R1808)): kynB, Kynurenine formamidase (A4JHD7; by sequence model)
- Candida albicans (strain SC5314 / ATCC MYA-2876) (Yeast): BNA7, Kynurenine formamidase (Q59ZV4; by sequence model)
- Cupriavidus necator (strain ATCC 17699 / DSM 428 / KCTC 22496 / NCIMB 10442 / H16 / Stanier 337) (Ralstonia eutropha): kynB, Kynurenine formamidase (Q0K7X9; by sequence model)
- Cupriavidus pinatubonensis (strain JMP 134 / LMG 1197) (Cupriavidus necator (strain JMP 134)): kynB, Kynurenine formamidase (Q474J5; by sequence model)
- Cupriavidus taiwanensis (strain DSM 17343 / BCRC 17206 / CCUG 44338 / CIP 107171 / LMG 19424 / R1) (Ralstonia taiwanensis (strain LMG 19424)): kynB, Kynurenine formamidase (B3R5Q1; by sequence model)
- Danio rerio (Zebrafish) (Brachydanio rerio): afmid, Kynurenine formamidase (Q566U4; by sequence model)
- Debaryomyces hansenii (strain ATCC 36239 / CBS 767 / BCRC 21394 / JCM 1990 / NBRC 0083 / IGC 2968) (Yeast) (Torulaspora hansenii): BNA7, Kynurenine formamidase (Q6BT11; by sequence model)
- Deinococcus geothermalis (strain DSM 11300 / CIP 105573 / AG-3a): kynB, Kynurenine formamidase (Q1IY56; by sequence model)
- Delftia acidovorans (strain DSM 14801 / SPH-1): kynB, Kynurenine formamidase (A9BVE1; by sequence model)
- Drosophila melanogaster (Fruit fly): KFase, Kynurenine formamidase (Q9VMC9; by sequence model)
- Eremothecium gossypii (strain ATCC 10895 / CBS 109.51 / FGSC 9923 / NRRL Y-1056) (Yeast) (Ashbya gossypii): BNA7, Kynurenine formamidase (Q759T3; by sequence model)
- Erythrobacter litoralis (strain HTCC2594): kynB, Kynurenine formamidase (Q2N5X0; by sequence model)
- Geobacillus thermodenitrificans (strain NG80-2): kynB, Kynurenine formamidase (A4IT60; by sequence model)
- Homo sapiens (Human): AFMID, Kynurenine formamidase (Q63HM1; by sequence model)
- Maricaulis maris (strain MCS10) (Caulobacter maris): kynB, Kynurenine formamidase (Q0APM5; by sequence model)
- Meyerozyma guilliermondii (strain ATCC 6260 / CBS 566 / DSM 6381 / JCM 1539 / NBRC 10279 / NRRL Y-324) (Yeast) (Candida guilliermondii): BNA7, Kynurenine formamidase (A5DNX8; by sequence model)
- Mus musculus (Mouse): Afmid, Kynurenine formamidase (Q8K4H1; by sequence model)
- Paraburkholderia phymatum (strain DSM 17167 / CIP 108236 / LMG 21445 / STM815) (Burkholderia phymatum): kynB, Kynurenine formamidase (B2JDS4; by sequence model)
- Paraburkholderia phytofirmans (strain DSM 17436 / LMG 22146 / PsJN) (Burkholderia phytofirmans): kynB, Kynurenine formamidase (B2SY84; by sequence model)
- Paraburkholderia xenovorans (strain LB400): kynB, Kynurenine formamidase (Q13UP0; by sequence model)
- Paracidovorax citrulli (strain AAC00-1) (Acidovorax citrulli): kynB, Kynurenine formamidase (A1TLB1; by sequence model)
- Polaromonas naphthalenivorans (strain CJ2): kynB, Kynurenine formamidase (A1VRN9; by sequence model)
- Polaromonas sp. (strain JS666 / ATCC BAA-500): kynB, Kynurenine formamidase (Q126P9; by sequence model)
- Pseudomonas aeruginosa (strain UCBPP-PA14): kynB, Kynurenine formamidase (Q02LM8; by sequence model)
- Pseudomonas fluorescens: kynB, Kynurenine formamidase (Q84HF4; by sequence model)
- Pseudomonas fluorescens (strain ATCC BAA-477 / NRRL B-23932 / Pf-5): kynB, Kynurenine formamidase (Q4KIP4; by sequence model)
- Pseudomonas paraeruginosa (strain DSM 24068 / PA7) (Pseudomonas aeruginosa (strain PA7)): kynB, Kynurenine formamidase (A6V681; by sequence model)
- Ralstonia nicotianae (strain ATCC BAA-1114 / GMI1000) (Ralstonia solanacearum): kynB, Kynurenine formamidase (Q8Y1D0; by sequence model)
- Ralstonia pickettii (strain 12J): kynB, Kynurenine formamidase (B2U7J9; by sequence model)
- Salinibacter ruber (strain DSM 13855 / M31): kynB, Kynurenine formamidase (Q2S2F5; by sequence model)
- Salmo salar (Atlantic salmon): afmid, Kynurenine formamidase (B5XB27; by sequence model)
- Scheffersomyces stipitis (strain ATCC 58785 / CBS 6054 / NBRC 10063 / NRRL Y-11545) (Yeast) (Pichia stipitis): BNA7, Kynurenine formamidase (A3GGU3; by sequence model)
- Sphingopyxis alaskensis (strain DSM 13593 / LMG 18877 / RB2256) (Sphingomonas alaskensis): kynB, Kynurenine formamidase (Q1GTB8; by sequence model)
- Vanderwaltozyma polyspora (strain ATCC 22028 / DSM 70294 / BCRC 21397 / CBS 2163 / NBRC 10782 / NRRL Y-8283 / UCD 57-17) (Kluyveromyces polysporus): BNA7, Kynurenine formamidase (A7TJ85; by sequence model)

Literature: PMID:24942958, PMID:14592712, PMID:18205391
